Regulon: HrcA regulon
Organism: Bacillus subtilis subsp. subtilis str. 168
Source: RegPrecise 3
Regulator type: Transcription factor
Regulation mode: repressor
Size: 5 genes in 2 operons
Method: comparative genomics reconstruction; positions are relative to the first gene's start codon
Biological process: Heat shock response
Effector: Heat shock
Regulator family: HrcA
Regulator locus tag: BSU25490
Regulog: HrcA - Bacillales

Regulated operons:
Operon hrcA-grpE-dnaK
  Site: TTAGCACTCGCTTATTGAGAGTGCTAA at -41 (score 7.5)
  hrcA (BSU25490): Heat-inducible transcription repressor HrcA
  grpE (BSU25480): Heat shock protein GrpE
  dnaK (BSU25470): Chaperone protein DnaK
Operon groES-groEL
  Site: TTAGCACTCTTTAGTGCTGAGTGCTAA at -62 (score 7.4)
  groES (BSU06020): Co-chaperonin GroES (HSP10 family)
  groEL (BSU06030): Chaperonin GroEL (HSP60 family)
